A compound

Properties
Formula: C11H12O6
Exact mass: 240.0634
Mol weight: 240.21

Reactions
2-Succinylbenzoate + H2O <=> this compound (R04031, EC 4.2.1.113)
2-Succinyl-5-enolpyruvyl-6-hydroxy-3-cyclohexene-1-carboxylate <=> this compound + Pyruvate (R08166, EC 4.2.99.20)

Pathways
Ubiquinone and other terpenoid-quinone biosynthesis (map00130)
Metabolic pathways (map01100)
Biosynthesis of secondary metabolites (map01110)
Biosynthesis of cofactors (map01240)

Modules
Menaquinone biosynthesis, chorismate (+ polyprenyl-PP) => menaquinol (M00116)
Phylloquinone biosynthesis, chorismate (+ phytyl-PP) => phylloquinol (M00932)

The compound described above: (1R,6R)-6-Hydroxy-2-succinylcyclohexa-2,4-diene-1-carboxylate
KEGG compound C05817
Also called: (1R,6R)-2-Succinyl-6-hydroxy-2,4-cyclohexadiene-1-carboxylate; SHCHC

Cross-references
PubChem: 8112
ChEBI: 39564
PDB-CCD: 164[PDBj]
J-GLOBAL: J2.759.808K
